Akt/PKB activation and insulin signaling: a novel insulin signaling pathway in the treatment of type 2 diabetes
Akt/PKB activation and insulin signaling: a novel insulin signaling pathway in the treatment of type 2 diabetes. Richard WA Mackenzie, et al. Diabetes Metab Syndr Obes. 2014;7:55-64. PMC3928478, F1

Insulin and contraction signaling pathways during GLUT-4 recruitment and translocation.Note: Data from Sakamoto et al.Abbreviations: IRS, insulin receptor substrate; PI3-K, class IA phosphatidylinositol 3-kinase; PIP2, phosphatidylinositol (4,5)-bisphosphate; PIP3, phosphatidylinositol 3,4,5-trisphosphate; PDK1, phosphoinositide-dependent protein kinase-1; Akt, serine/threonine protein kinase; AS160, 160 kDa Akt substrate; GLUT-4, glucose transporter 4; GSV, GLUT-4 storage vesicle; Rab-GAP, Rab-GTPase-activating protein; Rab-GDP, guanosine-50-diphosphate-loaded Rab; Rab-GTP, guanosine-50-triphosphate-loaded Rab; CaMKK, Ca2+/calmodulin-dependent protein kinase kinase; LKB1, Serine/threonine kinase 11; STRAD, putative kinase; MO25, mouse protein 25/scaffold protein; AMPK, 5′-monophosphate-activated protein kinase; Thr172, phosphorylated AMPKα at threonine 172; AMP, adenosine monophosphate; ATP, adenosine triphosphate; P, phosphorylated site.
